L-dopa degradation I (mammalian)

Organisms with evidence: Homo sapiens, Rattus norvegicus, Sus scrofa
Source: MetaCyc

Identifier: PWY-6334
Synonyms: dihydroxy-L-phenylalanine degradation
Pathway class: L-dopa-Degradation
Expected taxonomic range: Vertebrata
Key reactions: 3-O-methyl-dopa transaminase; L-dopa O-methyltransferase
References: PMID 16288991, 19231266, 17894650, 716472, 19407449, 14789, 28856

Summary:
General Background

The major pathway of L-dopa metabolism involves its role as a precursor metabolite in the biosynthesis of the catecholamines dopamine, (R)-noradrenaline and (R)-adrenaline (see pathway catecholamine biosynthesis). The pathway shown here is a relatively minor catabolic pathway for L-dopa that has been demonstrated in rat liver. It involves methylation of L-dopa to 3-O-methyldopa and final conversion to 3-methoxy-4-hydroxyphenyllactate (vanillactate) which is excreted in urine [PMID 14789, 28856]. Early studies also described 3-O-methyldopa as a quantitatively minor precursor of L-dopa (not shown), although details of this O-demethylation reaction remain to be established and data suggested that it does not occur in liver ([PMID 14789] and in [PMID 716472]).

L-dopa is used as a pro-drug for dopamine in the therapy of central nervous system disorders such as Parkinson's disease because dopamine cannot cross the blood-brain barrier. Because L-dopa is decarboxylated to dopamine in peripheral tissues by aromatic L-amino acid decarboxylase (dopa decarboxylase) and can also be methylated to 3-O-methyldopa by catechol-O-methyltransferase, combination therapies with L-dopa and inhibitors of these enzymes are used (reviewed in [PMID 19407449, 17894650, 19231266]).

About This Pathway

The degradation of L-dopa has been studied in rat liver homogenates [PMID 14789]] and in a rat liver mitochondrial fraction [PMID 28856]. Urinary metabolites have been analyzed after L-dopa administration to rats [PMID 716472]. The catabolism of L-dopa is initiated by catechol O-methyltransferase EC 2.1.1.6 which methylates L-dopa in a S-adenosyl-L-methionine-dependent reaction. The 3-O-methyldopa formed is transaminated to 3-methoxy-4-hydroxyphenylpyruvate (vanilpyruvate). The identity of the transaminase was suggested to be tyrosine aminotransferase EC 2.6.1.5 [PMID 14789], although this remains to be confirmed. Unlike L-dopa, 3-O-methyldopa is not easily decarboxylated, so the equilibrium is shifted to 3-methoxy-4-hydroxyphenylpyruvate formation [PMID 28856]. 3-methoxy-4-hydroxyphenylpyruvate undergoes NADH-dependent reduction to 3-methoxy-4-hydroxyphenyllactate (vanillactate) predominantly by aromatic α-keto acid reductase, and also by lactate dehydrogenase [PMID 28856].

It was also suggested that 3-methoxy-4-hydroxyphenylpyruvate may be oxidatively decarboxylated to homovanillate as evidenced by identification of a small amount of this compound by thin layer chromatography [PMID 14789]. Analysis of urinary excretion patterns of L-dopa metabolites also suggested this reaction [PMID 716472].

In humans, the urinary metabolite N-acetyl-vanilalanine was identified in a patient with aromatic L-amino acid decarboxylase deficiency. This metabolite was postulated to be derived from 3-O-methyldopa (vanilalanine) by acetylation [PMID 16288991] (not shown).

Reactions in order:
1. S-adenosyl-L-methionine + L-dopa => 3-O-methyldopa + S-adenosyl-L-homocysteine + H+ (EC 2.1.1.6; RXN-10870)
   enzyme: L-dopa O-methyltransferase [Rattus norvegicus], encoded by Comt (P22734); cofactors: Mg2+; inhibited by iodoacetate, p-chloromercuribenzoate; located in cytoplasm
2. 3-O-methyldopa + 2-oxoglutarate <=> 3-methoxy-4-hydroxyphenylpyruvate + L-glutamate (RXN-10871)
   enzyme: 3-O-methyl-dopa transaminase, gene not recorded; cofactors: pyridoxal 5'-phosphate; inhibited by L-tyrosine (competitive)
3. 3-methoxy-4-hydroxyphenylpyruvate + NADH + H+ <=> 3-methoxy-4-hydroxyphenyllactate + NAD+ (RXN-10872)
   enzyme: 3-methoxy 4-hydroxyphenylpyruvate reductase, gene not recorded
4. 3-methoxy-4-hydroxyphenylpyruvate => homovanillate (RXN-10877)
   enzyme: homovanillate synthase, gene not recorded
   follows step 2

Genes (1): Comt
